Dynamics of Muscle Glycogenolysis Modeled with pH Time Course Computation and pH-Dependent Reaction Equilibria and Enzyme Kinetics (CellML model, repository biosimulations/biosimulations-physiome) (part 1 of 2)

Publication: PMID 16617075

This CellML model runs in PCenv, COR and OpenCell to recreate the published results. The model was adapted from the original matlab, and the units are consistent throughout. This particular model replicates experiment 29, with the fraction of Glycogen Phosphorylase A set to 40%, and it reproduces original matlab output.
ABSTRACT: Cellular metabolites are moieties defined by their specific binding constants to H1, Mg21, and K1 or anions without ligands. As a consequence, every biochemical reaction in the cytoplasm has an associated proton stoichiometry that is generally noninteger- and pH-dependent. Therefore, with metabolic flux, pH is altered in a medium with finite buffer capacity. Apparent equilibrium constants and maximum enzyme velocities, which are functions of pH, are also altered. We augmented an earlier mathematical model of skeletal muscle glycogenolysis with pH-dependent enzyme kinetics and reaction equilibria to compute the time course of pH changes. Analysis shows that kinetics and final equilibrium states of the closed system are highly constrained by the pH-dependent parameters. This kinetic model of glycogenolysis, coupled to creatine kinase and adenylate kinase, simulated published experiments made with a cell-free enzyme mixture to reconstitute the network and to synthesize PCr and lactate in vitro. Using the enzyme kinetic and thermodynamic data in the literature, the simulations required minimal adjustments of parameters to describe the data. These results show that incorporation of appropriate physical chemistry of the reactions with accurate kinetic modeling gives a reasonable simulation of experimental data and is necessary for a physically correct representation of the metabolic network. The approach is general for modeling metabolic networks beyond the specific pathway and conditions presented here.
The original paper reference is cited below:
Dynamics of Muscle Glycogenolysis Modeled with pH Time Course Computation and pH-Dependent Reaction Equilibria and Enzyme Kinetics, Kalyan Vinnakota, Melissa L. Kemp, and Martin J. Kushmerick, 2006, Biophysical Journal, volume 91, 1264-1287. PubMed ID: 16617075

Component environment
  addbuffer = Par_97
  pHstat = Par_98
  pH_cy = {pH_calc if time <= 1 or time > 1 and addbuffer = 0; otherwise pHstat}
Component global_parameters
  values: R = 0.008314 kilojoule per kelvin per mole, T1 = 298.15 kelvin
  T = Par_94
  I = Par_90
Component parameters
  Par_1 = 0.05
  Par_2 = 0.4
  Par_3 = 0.0017
  Par_4 = 0.004
  Par_5 = 0.002 / 1.5
  Par_6 = 0.0047
  Par_7 = 0.00015
  Par_8 = 0.0027
  Par_9 = 0.0101
  Par_10 = 0.0002
  Par_11 = 0.0046
  Par_12 = 0.015
  Par_13 = 0.0015
  Par_14 = 0.0074
  Par_15 = 0.0044
  Par_16 = 0.00266055
  Par_17 = 0.02
  Par_18 = 1.75052
  Par_19 = 0.48
  Par_20 = 6.3e-05
  Par_21 = 3e-05
  Par_22 = 0.88
  Par_23 = 0.00048
  Par_24 = 0.000119
  Par_25 = 0.056
  Par_26 = 0.00018
  Par_27 = 0.02
  Par_28 = 8e-05
  Par_29 = 0.00025
  Par_30 = 0.00402
  Par_31 = 0.00402
  Par_32 = 0.0027
  Par_33 = 0.0027
  Par_34 = 0.00087
  Par_35 = 6e-05
  Par_36 = 0.01
  Par_37 = 0.01
  Par_38 = 13
  Par_39 = 0.0106591
  Par_40 = 5e-05
  Par_41 = 0.002
  Par_42 = 0.001
  Par_43 = 12
  Par_44 = 0.00032
  Par_45 = 0.00061
  Par_46 = 0.0825
  Par_47 = 0.00018
  Par_48 = 1.2e-05
  Par_49 = 0.00022
  Par_50 = 8e-06
  Par_51 = 1.265
  Par_52 = 2.5e-06
  Par_53 = 9e-05
  Par_54 = 0.00029
  Par_55 = 8e-07
  Par_56 = 3.3e-06
  Par_57 = 1.12
  Par_58 = 0.002
  Par_59 = 8e-06
  Par_60 = 0.0012
  Par_61 = 0.00035
  Par_62 = 1.12
  Par_63 = 0.0002
  Par_64 = 1.4e-05
  Par_65 = 0.192
  Par_66 = 0.0001
  Par_67 = 0.00037
  Par_68 = 1.44
  Par_69 = 8e-05
  Par_70 = 0.0003
  Par_71 = 0.00705
  Par_72 = 0.00113
  Par_73 = 1.92
  Par_74 = 0.000335
  Par_75 = 2e-06
  Par_76 = 0.017
  Par_77 = 0.000849
  Par_78 = 0.5
  Par_79 = 0.00111
  Par_80 = 0.0035
  Par_81 = 0.000135
  Par_82 = 0.0039
  Par_83 = 0.0038
  Par_84 = 0.88
  Par_85 = 0.00032
  Par_86 = 0.00027
  Par_87 = 0.00035
  Par_88 = 0
  Par_89 = 0.0001
  Par_90 = 0.1
  Par_91 = 0.015
  Par_92 = 0.025
  Par_93 = 0.01
  Par_94 = 303.15
  Par_95 = 0.005
  Par_96 = 0.08
  Par_97 = 1
  Par_98 = 7.4
  Par_99 = 1
  Par_100 = 29
Component equilibrium_constants
  mgT = Par_95
  k = Par_96
  c0 = 1
Component correction_factors
  RT2dadT = 1.4775
  B = 1.6
  Icorr = RT2dadT * sqrt(I) / (1 + B * sqrt(I))
  I1 = 0.1
  alphadebye = 1.17582
  IcorrpKa = 1 * alphadebye * (sqrt(I1) / (1 + B * sqrt(I1)) - sqrt(I) / (1 + B * sqrt(I))) / ln(10)
  TcorrpKa = (1 / T - 1 / T1) / (ln(10) * R)
  RTalpha = 2.91482
  IcorrdeltaGpof = RTalpha * sqrt(I) / (1 + B * sqrt(I))
  pKak_Pi = 0.5
  deltaH1o_Pi = 3
  deltaHmgo_Pi = -2.9
  deltaH1_Pi = deltaH1o_Pi + Icorr * (2^2 + 1^2 - 1^2)
  deltaHmg_Pi = deltaHmgo_Pi + Icorr * (2^2 + 2^2 - 0^2)
  pKa1_Pi = 6.75 + IcorrpKa / 1 * (2^2 + 1^2 - 1^2) + TcorrpKa * deltaH1_Pi
  pKamg_Pi = 1.65 + IcorrpKa / 1 * (2^2 + 1^2 - 1^2) + TcorrpKa * deltaHmg_Pi
  P_Pi = 1 + 10^(-pH_cy + pKa1_Pi) + mg / c0 * 10^pKamg_Pi + k / c0 * 10^pKak_Pi
  HPi2 = 1 / P_Pi
  H2Pi1 = 10^(-pH_cy + pKa1_Pi) * HPi2
  kPi = k / c0 * 10^pKak_Pi * HPi2
  mgPi = mg / c0 * 10^pKamg_Pi * HPi2
  Navg_Pi = 1 * H2Pi1
  dNavgPidH = 10^pKa1_Pi * (P_Pi - 10^(-pH_cy + pKa1_Pi)) / (c0 * P_Pi^2)
  dNavgPidmg = (-10^(-pH_cy)) / c0 * 10^(pKa1_Pi + pKamg_Pi) / P_Pi^2
  dmgPidmg = (P_Pi * 10^pKamg_Pi / c0 - mg / c0 * 10^(2 * pKamg_Pi) / c0) / P_Pi^2
  dmgPidpH = mg / c0 * 10^(-pH_cy + pKa1_Pi + pKamg_Pi) * ln(10) / P_Pi^2
  NH_HPi2 = 1
  deltaGof_HPi2 = -1096.1
  deltaGpof_HPi2 = deltaGof_HPi2 + NH_HPi2 * ln(10) * R * T * pH_cy - IcorrdeltaGpof * (4 - NH_HPi2)
  deltaH1o_ATP = -5
  deltaHmgo_ATP = -18
  deltaHko_ATP = -1
  deltaH1_ATP = deltaH1o_ATP + Icorr * (4^2 + 1^2 - 3^2)
  deltaHmg_ATP = deltaHmgo_ATP + Icorr * (4^2 + 2^2 - 2^2)
  deltaHk_ATP = deltaHko_ATP + Icorr * (4^2 + 1^2 - 3^2)
  pKa1_ATP = 6.48 + IcorrpKa / 1 * (4^2 + 1^2 - 3^2) + TcorrpKa * deltaH1_ATP
  pKamg_ATP = 4.19 + IcorrpKa / 1 * (4^2 + 2^2 - 2^2) + TcorrpKa * deltaHmg_ATP
  pKak_ATP = 1.17 + IcorrpKa / 1 * (4^2 + 1^2 - 3^2) + TcorrpKa * deltaHk_ATP
  P_ATP = 1 + 10^(-pH_cy + pKa1_ATP) + mg / c0 * 10^pKamg_ATP + k / c0 * 10^pKak_ATP
  ATP4 = 1 / P_ATP
  HATP3 = 10^(-pH_cy + pKa1_ATP) * ATP4
  mgATP2 = mg / c0 * 10^pKamg_ATP * ATP4
  kATP = k / c0 * 10^pKak_ATP * ATP4
  Navg_ATP = 0 * ATP4 + 1 * HATP3 + 0 * mgATP2 + 0 * kATP
  dNavgATPdH = 10^pKa1_ATP * (P_ATP - 10^(-pH_cy + pKa1_ATP)) / (c0 * P_ATP^2)
  dNavgATPdmg = (-10^(-pH_cy)) / c0 * 10^(pKa1_ATP + pKamg_ATP) / P_ATP^2
  dmgATP2dmg = (P_ATP * 10^pKamg_ATP / c0 - mg / c0 * 10^(2 * pKamg_ATP) / c0) / P_ATP^2
  dmgATP2dpH = mg / c0 * 10^(-pH_cy + pKa1_ATP + pKamg_ATP) * ln(10) / P_ATP^2
  NH_ATP4 = 12
  deltaGof_ATP4 = -2768.1
  deltaGpof_ATP4 = deltaGof_ATP4 + NH_ATP4 * R * T * ln(10) * pH_cy - IcorrdeltaGpof * (16 - NH_ATP4)
  pKak_ADP = 1
  deltaH1o_ADP = -3
  deltaHmgo_ADP = -15
  deltaH1_ADP = deltaH1o_ADP + Icorr * (3^2 + 1^2 - 2^2)
  deltaHmg_ADP = deltaHmgo_ADP + Icorr * (3^2 + 2^2 - 1^2)
  pKa1_ADP = 6.38 + IcorrpKa / 1 * (3^2 + 1^2 - 2^2) + TcorrpKa * deltaH1_ADP
  pKamg_ADP = 3.25 + IcorrpKa / 1 * (3^2 + 2^2 - 1^2) + TcorrpKa * deltaHmg_ADP
  P_ADP = 1 + 10^(-pH_cy + pKa1_ADP) + mg / c0 * 10^pKamg_ADP + k / c0 * 10^pKak_ADP
  ADP3 = 1 / P_ADP
  HADP2 = 10^(-pH_cy + pKa1_ADP) * ADP3
  mgADP = ADP3 * mg / c0 * 10^pKamg_ADP
  kADP = ADP3 * k / c0 * 10^pKak_ADP
  Navg_ADP = 0 * ADP3 + 1 * HADP2 + 0 * mgADP + 0 * kADP
  dNavgADPdH = 10^pKa1_ADP * (P_ADP - 10^(-pH_cy + pKa1_ADP)) / (c0 * P_ADP^2)
  dNavgADPdmg = (-10^(-pH_cy)) / c0 * 10^(pKa1_ADP + pKamg_ADP) / P_ADP^2
  dmgADPdmg = (P_ADP * 10^pKamg_ADP / c0 - mg / c0 * 10^(2 * pKamg_ADP) / c0) / P_ADP^2
  dmgADPdpH = mg / c0 * 10^(-pH_cy + pKa1_ADP + pKamg_ADP) * ln(10) / P_ADP^2
  NH_ADP3 = 12
  deltaGof_ADP3 = -1906.13
  deltaGpof_ADP3 = deltaGof_ADP3 + NH_ADP3 * R * T * ln(10) * pH_cy - IcorrdeltaGpof * (9 - NH_ADP3)
  deltaH1o_AMP = -3
  deltaHmgo_AMP = -7.5
  deltaH1_AMP = deltaH1o_AMP + Icorr * (2^2 + 1^2 - 1^2)
  deltaHmg_AMP = deltaHmgo_AMP + Icorr * (2^2 + 2^2 - 0^2)
  pKa1_AMP = 6.29 + IcorrpKa / 1 * (2^2 + 1^2 - 1^2) + TcorrpKa * deltaH1_AMP
  pKamg_AMP = 1.92 + IcorrpKa / 1 * (2^2 + 2^2 - 0^2) + TcorrpKa * deltaHmg_AMP
  P_AMP = 1 + 10^(pKa1_AMP - pH_cy) + mg / c0 * 10^pKamg_AMP
  AMP2 = 1 / P_AMP
  HAMP1 = AMP2 * 10^(pKa1_AMP - pH_cy)
  mgAMP = mg / c0 * 10^pKamg_AMP * AMP2
  Navg_AMP = 0 * AMP2 + HAMP1 + 0 * mgAMP
  dNavgAMPdH = 10^pKa1_AMP * (P_AMP - 10^(-pH_cy + pKa1_AMP)) / (c0 * P_AMP^2)
  dNavgAMPdmg = (-10^(-pH_cy)) / c0 * 10^(pKa1_AMP + pKamg_AMP) / P_AMP^2
  dmgAMPdmg = (P_AMP * 10^pKamg_AMP / c0 - mg / c0 * 10^(2 * pKamg_AMP) / c0) / P_AMP^2
  dmgAMPdpH = mg / c0 * 10^(-pH_cy + pKa1_AMP + pKamg_AMP) * ln(10) / P_AMP^2
  NH_AMP2 = 12
  deltaGof_AMP2 = -1040.45
  deltaGpof_AMP2 = deltaGof_AMP2 + NH_AMP2 * ln(10) * R * T * pH_cy - IcorrdeltaGpof * (4 - NH_AMP2)
  pKak_PCR = 0.31
  deltaH1o_PCR = 2.66
  deltaHmgo_PCR = 8.19
  deltaH1_PCR = deltaH1o_PCR + Icorr * (2^2 + 1^2 - 1^2)
  deltaHmg_PCR = deltaHmgo_PCR + Icorr * (2^2 + 2^2 - 0^2)
  pKa1_PCR = 4.5 + IcorrpKa / 1 * (2^2 + 1^2 - 1^2) + TcorrpKa * deltaH1_PCR
  pKamg_PCR = 1.6 + IcorrpKa / 1 * (2^2 + 2^2 - 0^2) + TcorrpKa * deltaHmg_PCR
  P_PCR = 1 + 10^(-pH_cy + pKa1_PCR) + mg / c0 * 10^pKamg_PCR + k / c0 * 10^pKak_PCR
  HPCR = 1 / P_PCR
  H2PCR = 10^(-pH_cy + pKa1_PCR) * HPCR
  kPCR = k / c0 * 10^pKak_PCR * HPCR
  mgPCR = mg / c0 * 10^pKamg_PCR * HPCR
  Navg_PCR = H2PCR
  dNavgPCRdH = 10^pKa1_PCR * (P_PCR - 10^(-pH_cy + pKa1_PCR)) / (c0 * P_PCR^2)
  dNavgPCRdmg = (-10^(-pH_cy)) / c0 * 10^(pKa1_PCR + pKamg_PCR) / P_PCR^2
  dmgPCRdmg = (P_PCR * 10^pKamg_PCR / c0 - mg / c0 * 10^(2 * pKamg_PCR) / c0) / P_PCR^2
  dmgPCRdpH = mg / c0 * 10^(-pH_cy + pKa1_PCR + pKamg_PCR) * ln(10) / P_PCR^2
  NH_HPCR = 8
  pKa1_CR = 2.3
  P_CR = 1 + 10^(-pH_cy + pKa1_CR)
  HCR = 1 / P_CR
  H2CR = HCR * 10^(-pH_cy + pKa1_CR)
  Navg_CR = 0 * HCR + 1 * H2CR
  dNavgCRdH = 10^pKa1_CR * (P_CR - 10^(-pH_cy + pKa1_CR)) / (c0 * P_CR^2)
  dNavgCRdmg = 0
  NH_HCR = 9
  deltaH1o_G1P = -1.7
  deltaHmgo_G1P = -12
  deltaH1_G1P = deltaH1o_G1P + Icorr * (2^2 + 1^2 - 1^2)
  deltaHmg_G1P = deltaHmgo_G1P + Icorr * (2^2 + 2^2 - 0^2)
  pKa1_G1P = 6.09 + IcorrpKa / 1 * (2^2 + 1^2 - 1^2) + TcorrpKa * deltaH1_G1P
  pKamg_G1P = 2.48 + IcorrpKa / 1 * (2^2 + 2^2 - 0^2) + TcorrpKa * deltaHmg_G1P
  P_G1P = 1 + 10^(-pH_cy) * 10^pKa1_G1P + mg / c0 * 10^pKamg_G1P
  UG1P = 1 / P_G1P
  HG1P = UG1P * 10^(-pH_cy + pKa1_G1P)
  mgG1P = UG1P * mg / c0 * 10^pKamg_G1P
  Navg_G1P = HG1P
  dNavgG1PdH = 10^pKa1_G1P * (P_G1P - 10^(-pH_cy + pKa1_G1P)) / (c0 * P_G1P^2)
  dNavgG1Pdmg = (-10^(-pH_cy)) / c0 * 10^(pKa1_G1P + pKamg_G1P) / P_G1P^2
  dmgG1Pdmg = (P_G1P * 10^pKamg_G1P / c0 - mg / c0 * 10^(2 * pKamg_G1P) / c0) / P_G1P^2
  dmgG1PdpH = mg / c0 * 10^(-pH_cy + pKa1_G1P + pKamg_G1P) * ln(10) / P_G1P^2
  NH_UG1P = 11
  deltaGof_UG1P = -1756.87
  deltaGpof_UG1P = deltaGof_UG1P + NH_UG1P * ln(10) * R * T * pH_cy - IcorrdeltaGpof * (4 - NH_UG1P)
  pKa1_G6P = 6.11
  P_G6P = 1 + 10^(-pH_cy + pKa1_G6P)
  UG6P = 1 / P_G6P
  HG6P = UG6P * 10^(-pH_cy + pKa1_G6P)
  Navg_G6P = HG6P
  dNavgG6PdH = 10^pKa1_G6P * (P_G6P - 10^(-pH_cy + pKa1_G6P)) / (c0 * P_G6P^2)
  dNavgG6Pdmg = 0
  NH_UG6P = 11
  deltaGof_UG6P = -1763.94
  deltaGpof_UG6P = deltaGof_UG6P + NH_UG6P * ln(10) * R * T * pH_cy - IcorrdeltaGpof * (4 - NH_UG6P)
  pKa1_F6P = 5.89
  P_F6P = 1 + 10^(-pH_cy + pKa1_F6P)
  UF6P = 1 / P_F6P
  HF6P = UF6P * 10^(-pH_cy + pKa1_F6P)
  Navg_F6P = HF6P
  dNavgF6PdH = 10^pKa1_F6P * (P_F6P - 10^(-pH_cy + pKa1_F6P)) / (c0 * P_F6P^2)
  dNavgF6Pdmg = 0
  NH_UF6P = 11
  deltaGof_UF6P = -1760.8
  deltaGpof_UF6P = deltaGof_UF6P + NH_UF6P * ln(10) * R * T * pH_cy - IcorrdeltaGpof * (4 - NH_UF6P)
  pKa1_FDP = 6.4
  pKa2_FDP = 5.92
  pKamg_FDP = 2.7
  P_FDP = 1 + 10^(-pH_cy + pKa1_FDP) + 10^((-2) * pH_cy + pKa1_FDP + pKa2_FDP) + mg / c0 * 10^pKamg_FDP
  UFDP = 1 / P_FDP
  HFDP = UFDP * 10^(-pH_cy + pKa1_FDP)
  H2FDP = UFDP * 10^((-2) * pH_cy + pKa1_FDP + pKa2_FDP)
  mgFDP = UFDP * mg / c0 * 10^pKamg_FDP
  Navg_FDP = HFDP + 2 * H2FDP
  dNavgFDPdH = (P_FDP * (10^pKa1_FDP + 2 * 10^(-pH_cy + pKa1_FDP + pKa2_FDP)) - (10^(-pH_cy + pKa1_FDP) + 2 * 10^((-2) * pH_cy + pKa1_FDP + pKa2_FDP)) * (10^pKa1_FDP + 2 * 10^(-pH_cy + pKa1_FDP + pKa2_FDP))) / (c0 * P_FDP^2)
  dNavgFDPdmg = (-(10^(-pH_cy + pKa1_FDP) + 2 * 10^((-2) * pH_cy + pKa1_FDP + pKa2_FDP))) * 10^pKamg_FDP / (c0 * P_FDP^2)
  dmgFDPdmg = (P_FDP * 10^pKamg_FDP / c0 - mg / c0 * 10^(2 * pKamg_FDP) / c0) / P_FDP^2
  dmgFDPdpH = mg / c0 * 10^pKamg_FDP * (P_FDP * 10^(-pH_cy + pKa1_FDP) * ln(10) - 10^((-2) * pH_cy + pKa1_FDP + pKa2_FDP) * 2 * ln(10)) / P_FDP^2
  NH_UFDP = 10
  deltaGof_UFDP = -2601.4
  deltaGpof_UFDP = deltaGof_UFDP + NH_UFDP * ln(10) * R * T * pH_cy - IcorrdeltaGpof * (16 - NH_UFDP)
  pKa1_GAP = 6.45
  P_GAP = 1 + 10^(-pH_cy + pKa1_GAP)
  UGAP = 1 / P_GAP
  HGAP = UGAP * 10^(-pH_cy + pKa1_GAP)
  Navg_GAP = HGAP
  dNavgGAPdH = 10^pKa1_GAP * (P_GAP - 10^(-pH_cy + pKa1_GAP)) / (c0 * P_GAP^2)
  dNavgGAPdmg = 0
  NH_UGAP = 5
  deltaGof_UGAP = -1288.6
  deltaGpof_UGAP = deltaGof_UGAP + NH_UGAP * ln(10) * R * T * pH_cy - IcorrdeltaGpof * (4 - NH_UGAP)
  pKamg_G3P = 1.63
  deltaH1o_G3P = -3.1
  deltaH1_G3P = deltaH1o_G3P + Icorr * (2^2 + 1^2 - 1^2)
  pKa1_G3P = 6.22 + IcorrpKa / 1 * (2^2 + 1^2 - 1^2) + TcorrpKa * deltaH1_G3P
  P_G3P = 1 + 10^(-pH_cy + pKa1_G3P) + mg / c0 * 10^pKamg_G3P
  UG3P = 1 / P_G3P
  HG3P = UG3P * 10^(-pH_cy + pKa1_G3P)
  mgG3P = UG3P * mg / c0 * 10^pKamg_G3P
  Navg_G3P = HG3P
  dNavgG3PdH = 10^pKa1_G3P * (P_G3P - 10^(-pH_cy + pKa1_G3P)) / (c0 * P_G3P^2)
  dNavgG3Pdmg = (-10^(-pH_cy)) / c0 * 10^(pKa1_G3P + pKamg_G3P) / P_G3P^2
  dmgG3Pdmg = (P_G3P * 10^pKamg_G3P / c0 - mg / c0 * 10^(2 * pKamg_G3P) / c0) / P_G3P^2
  dmgG3PdpH = mg / c0 * 10^(-pH_cy + pKa1_G3P + pKamg_G3P) * ln(10) / P_G3P^2
  NH_UG3P = 7
  deltaGof_UG3P = -1339.25
  deltaGpof_UG3P = deltaGof_UG3P + NH_UG3P * ln(10) * R * T * pH_cy - IcorrdeltaGpof * (4 - NH_UG3P)
  pKa1_DHAP = 5.9
  pKamg_DHAP = 1.57
  P_DHAP = 1 + 10^(-pH_cy + pKa1_DHAP) + mg / c0 * 10^pKamg_DHAP
  UDHAP = 1 / P_DHAP
  HDHAP = UDHAP * 10^(-pH_cy + pKa1_DHAP)
  mgDHAP = UDHAP * mg / c0 * 10^pKamg_DHAP
  Navg_DHAP = HDHAP
  dNavgDHAPdH = 10^pKa1_DHAP * (P_DHAP - 10^(-pH_cy + pKa1_DHAP)) / (c0 * P_DHAP^2)
  dNavgDHAPdmg = (-10^(-pH_cy)) / c0 * 10^(pKa1_DHAP + pKamg_DHAP) / P_DHAP^2
  dmgDHAPdmg = (P_DHAP * 10^pKamg_DHAP / c0 - mg / c0 * 10^(2 * pKamg_DHAP) / c0) / P_DHAP^2
  dmgDHAPdpH = mg / c0 * 10^(-pH_cy + pKa1_DHAP + pKamg_DHAP) * ln(10) / P_DHAP^2
  NH_UDHAP = 5
  deltaGof_UDHAP = -1296.26
  deltaGpof_UDHAP = deltaGof_UDHAP + NH_UDHAP * ln(10) * R * T * pH_cy - IcorrdeltaGpof * (4 - NH_UDHAP)
  pKa1_13DPG = 7.5
  P_13DPG = 1 + 10^(-pH_cy + pKa1_13DPG)
  U13DPG = 1 / P_13DPG
  H13DPG = U13DPG * 10^(-pH_cy + pKa1_13DPG)
  Navg_13DPG = H13DPG
  dNavg13DPGdH = 10^pKa1_13DPG * (P_13DPG - 10^(-pH_cy + pKa1_13DPG)) / (c0 * P_13DPG^2)
  dNavg13DPGdmg = 0
  NH_U13DPG = 4
  deltaGof_U13DPG = -2356.14
  deltaGpof_U13DPG = deltaGof_U13DPG + NH_U13DPG * ln(10) * R * T * pH_cy - IcorrdeltaGpof * (16 - NH_U13DPG)
  pKa1_3PG = 6.21
  P_3PG = 1 + 10^(-pH_cy + 6.21)
  U3PG = 1 / P_3PG
  H3PG = U3PG * 10^(-pH_cy + 6.21)
  Navg_3PG = H3PG
  dNavg3PGdH = 10^pKa1_3PG * (P_3PG - 10^(-pH_cy + pKa1_3PG)) / (c0 * P_3PG^2)
  dNavg3PGdmg = 0
  NH_U3PG = 4
  deltaGof_U3PG = -1502.54
  deltaGpof_U3PG = deltaGof_U3PG + NH_U3PG * ln(10) * R * T * pH_cy - IcorrdeltaGpof * (9 - NH_U3PG)
  pKa1_2PG = 7
  pKamg_2PG = 2.45
  pKak_2PG = 1.18
  P_2PG = 1 + 10^(-pH_cy + pKa1_2PG) + mg / c0 * 10^pKamg_2PG + k / c0 * 10^pKak_2PG
  U2PG = 1 / P_2PG
  H2PG = U2PG * 10^(-pH_cy + pKa1_2PG)
  mg2PG = U2PG * mg / c0 * 10^pKamg_2PG
  k2PG = U2PG * k / c0 * 10^pKak_2PG
  Navg_2PG = H2PG
  dNavg2PGdH = 10^pKa1_2PG * (P_2PG - 10^(-pH_cy + pKa1_2PG)) / (c0 * P_2PG^2)
  dNavg2PGdmg = (-10^(-pH_cy)) / c0 * 10^(pKa1_2PG + pKamg_2PG) / P_2PG^2
  dmg2PGdmg = (P_2PG * 10^pKamg_2PG / c0 - mg / c0 * 10^(2 * pKamg_2PG) / c0) / P_2PG^2
  dmg2PGdpH = mg / c0 * 10^(-pH_cy + pKa1_2PG + pKamg_2PG) * ln(10) / P_2PG^2
  NH_U2PG = 4
  deltaGof_U2PG = -1496.38
  deltaGpof_U2PG = deltaGof_U2PG + NH_U2PG * ln(10) * R * T * pH_cy - IcorrdeltaGpof * (9 - NH_U2PG)
  pKa1_PEP = 6.35
  pKamg_PEP = 2.26
  pKak_PEP = 1.08
  P_PEP = 1 + 10^(pKa1_PEP - pH_cy) + mg / c0 * 10^pKamg_PEP + k / c0 * 10^pKak_PEP
  UPEP = 1 / P_PEP
  HPEP = UPEP * 10^(pKa1_PEP - pH_cy)
  kPEP = UPEP * k / c0 * 10^pKak_PEP
  mgPEP = UPEP * mg / c0 * 10^pKamg_PEP
  Navg_PEP = HPEP
  dNavgPEPdH = 10^pKa1_PEP * (P_PEP - 10^(-pH_cy + pKa1_PEP)) / (c0 * P_PEP^2)
  dNavgPEPdmg = (-10^(-pH_cy)) / c0 * 10^(pKa1_PEP + pKamg_PEP) / P_PEP^2
  dmgPEPdmg = (P_PEP * 10^pKamg_PEP / c0 - mg / c0 * 10^(2 * pKamg_PEP) / c0) / P_PEP^2
  dmgPEPdpH = mg / c0 * 10^(-pH_cy + pKa1_PEP + pKamg_PEP) * ln(10) / P_PEP^2
  NH_UPEP = 2
  deltaGof_UPEP = -1263.65
  deltaGpof_UPEP = deltaGof_UPEP + NH_UPEP * ln(10) * R * T * pH_cy - IcorrdeltaGpof * (9 - NH_UPEP)
  pKa1_PYR = 2.49
  P_PYR = 1 + 10^(-pH_cy + pKa1_PYR)
  UPYR = 1 / P_PYR
  HPYR = UPYR * 10^(-pH_cy + pKa1_PYR)
  Navg_PYR = HPYR
  dNavgPYRdH = 10^pKa1_PYR * (P_PYR - 10^(-pH_cy + pKa1_PYR)) / (c0 * P_PYR^2)
  dNavgPYRdmg = 0
  NH_UPYR = 3
  deltaGof_UPYR = -472.27
  deltaGpof_UPYR = deltaGof_UPYR + NH_UPYR * ln(10) * R * T * pH_cy - IcorrdeltaGpof * (1 - NH_UPYR)
  pKamg_LAC = 0.98
  deltaH1o_LAC = -0.33
  deltaH1_LAC = deltaH1o_LAC + Icorr * (1^2 + 1^2 - 0^2)
  pKa1_LAC = 3.67 + IcorrpKa / 1 * (1^2 + 1^2 - 0^2) + TcorrpKa * deltaH1_LAC
  P_LAC = 1 + 10^(-pH_cy + pKa1_LAC) + mg / c0 * 10^pKamg_LAC
  ULAC = 1 / P_LAC
  HLAC = ULAC * 10^(-pH_cy + pKa1_LAC)
  mgLAC = mg / c0 * 10^pKamg_LAC * ULAC
  Navg_LAC = HLAC
  dNavgLACdH = 10^pKa1_LAC * (P_LAC - 10^(-pH_cy + pKa1_LAC)) / (c0 * P_LAC^2)
  dNavgLACdmg = (-10^(-pH_cy)) / c0 * 10^(pKa1_LAC + pKamg_LAC) / P_LAC^2
  dmgLACdmg = (P_LAC * 10^pKamg_LAC / c0 - mg / c0 * 10^(2 * pKamg_LAC) / c0) / P_LAC^2
  dmgLACdpH = mg / c0 * 10^(-pH_cy + pKa1_LAC + pKamg_LAC) * ln(10) / P_LAC^2
  NH_ULAC = 5
  deltaGof_ULAC = -516.72
  deltaGpof_ULAC = deltaGof_ULAC + NH_ULAC * ln(10) * R * T * pH_cy - IcorrdeltaGpof * (1 - NH_ULAC)
  dNH_GLY = -10
  deltaGpo_GLY = 655.7 + dNH_GLY * ln(10) * R * T * pH_cy
  NH_NAD = 26
  deltaGof_NAD = 0
  deltaGpof_NAD = deltaGof_NAD + NH_NAD * ln(10) * R * T * pH_cy - IcorrdeltaGpof * (1 - NH_NAD)
  NH_NADH = 27
  deltaGof_NADH = 22.65
  deltaGpof_NADH = deltaGof_NADH + NH_NADH * ln(10) * R * T * pH_cy - IcorrdeltaGpof * (4 - NH_NADH)
  NH_H2O = 2
  deltaGof_H2O = -237.19
  deltaGpof_H2O = deltaGof_H2O + NH_H2O * ln(10) * R * T * pH_cy - IcorrdeltaGpof * (0 - NH_H2O)
  NH_H = 1
  deltaGof_H = 0
  deltaGpof_H = deltaGof_H + NH_H * ln(10) * R * T * pH_cy
  deltaH_CK = Navg_ATP + Navg_CR - Navg_PCR - Navg_ADP + NH_ATP4 + NH_HCR - NH_HPCR - NH_ADP3
  Kref_CK = 258000000
  deltaHo_CKo = -17.55
  deltaH1_CK = deltaHo_CKo + Icorr * (2^2 + 3^2 + 1^2 - 4^2 - 0^2)
  Kref_CKI = exp(ln(Kref_CK) + alphadebye * sqrt(I) * (2^2 + 3^2 + 1^2 - 4^2 - 0^2) / (1 + B * sqrt(I)))
  Kref_CKT = 10^(log10(Kref_CKI) - TcorrpKa * deltaH1_CK)
  deltaGpo_CK = (-R) * T * ln(Kref_CKT)
  Kapp_CK = exp((-deltaGpo_CK) / (R * T)) * 10^(-pH_cy) * P_ATP * P_CR / (P_PCR * P_ADP)
  deltaH_ADK = 2 * Navg_ADP - Navg_ATP - Navg_AMP + 2 * NH_ADP3 - NH_ATP4 - NH_AMP2
  deltaGpo_ADK = 2 * deltaGpof_ADP3 - deltaGpof_ATP4 - deltaGpof_AMP2
  Kapp_ADK = exp((-deltaGpo_ADK) / (R * T)) * P_ADP^2 / (P_ATP * P_AMP)
  deltaH_GP = Navg_G1P - Navg_Pi + 1 - NH_HPi2
  deltaGpo_GP = deltaGpo_GLY + deltaGpof_UG1P - deltaGpof_HPi2
  Kapp_GP = exp((-deltaGpo_GP) / (R * T)) * P_G1P / P_Pi
  deltaH_PGLM = Navg_G6P - Navg_G1P + NH_UG6P - NH_UG1P
  deltaGpo_PGLM = deltaGpof_UG6P - deltaGpof_UG1P
  Kapp_PGLM = exp((-deltaGpo_PGLM) / (R * T)) * P_G6P / P_G1P
  deltaH_PGI = Navg_F6P - Navg_G6P + NH_UF6P - NH_UG6P
  deltaGpo_PGI = deltaGpof_UF6P - deltaGpof_UG6P
  Kapp_PGI = exp((-deltaGpo_PGI) / (R * T)) * P_F6P / P_G6P
  deltaH_PFK = Navg_ADP + Navg_FDP - Navg_F6P - Navg_ATP + NH_ADP3 + NH_UFDP - NH_UF6P - NH_ATP4
  deltaGpo_PFK = deltaGpof_UFDP + deltaGpof_ADP3 + deltaGpof_H - deltaGpof_UF6P - deltaGpof_ATP4
  Kapp_PFK = exp((-deltaGpo_PFK) / (R * T)) * P_FDP * P_ADP / (P_F6P * P_ATP * 10^(-pH_cy))
  deltaH_ALD = Navg_DHAP + Navg_GAP - Navg_FDP + NH_UDHAP + NH_UGAP - NH_UFDP
  deltaGpo_ALD = deltaGpof_UDHAP + deltaGpof_UGAP - deltaGpof_UFDP
  Kapp_ALD = 1 * exp((-deltaGpo_ALD) / (R * T)) * P_GAP * P_FDP / P_DHAP
  deltaH_TPI = Navg_DHAP - Navg_GAP + NH_UDHAP - NH_UGAP
  deltaGpo_TPI = deltaGpof_UDHAP - deltaGpof_UGAP
  Kapp_TPI = exp((-deltaGpo_TPI) / (R * T)) * P_DHAP / P_GAP
  deltaH_GAPDH = Navg_13DPG - Navg_GAP - Navg_Pi + NH_U13DPG + NH_NADH - NH_UGAP - NH_HPi2 - NH_NAD
  deltaGpo_GAPDH = deltaGpof_U13DPG + deltaGpof_NADH + deltaGpof_H - deltaGpof_HPi2 - deltaGpof_UGAP - deltaGpof_NAD
  Kapp_GAPDH = exp((-deltaGpo_GAPDH) / (R * T)) * P_13DPG / (P_Pi * P_GAP * 10^(-pH_cy) * 1)
  deltaH_G3PDH = Navg_DHAP - Navg_G3P + NH_UDHAP + NH_NADH - NH_NAD - NH_UG3P
  deltaGpo_G3PDH = deltaGpof_H + deltaGpof_NADH + deltaGpof_UDHAP - deltaGpof_NAD - deltaGpof_UG3P
  Kapp_G3PDH = exp((-deltaGpo_G3PDH) / (R * T)) * P_DHAP / (P_G3P * 10^(-pH_cy))
  deltaH_PGK = Navg_3PG + Navg_ATP - Navg_13DPG - Navg_ADP + NH_U3PG + NH_ATP4 - NH_U13DPG - NH_ADP3
  deltaGpo_PGK = deltaGpof_ATP4 + deltaGpof_U3PG - deltaGpof_U13DPG - deltaGpof_ADP3
  Kapp_PGK = exp((-deltaGpo_PGK) / (R * T)) * P_ATP * P_3PG / (P_13DPG * P_ADP)
  deltaH_PGM = Navg_2PG - Navg_3PG + NH_U2PG - NH_U3PG
  deltaGpo_PGM = deltaGpof_U2PG - deltaGpof_U3PG
  Kapp_PGM = exp((-deltaGpo_PGM) / (R * T)) * P_2PG / P_3PG
  deltaH_ENOL = Navg_PEP - Navg_2PG + NH_H2O + NH_UPEP - NH_U2PG
  deltaGpo_ENOL = deltaGpof_H2O + deltaGpof_UPEP - deltaGpof_U2PG
  Kapp_ENOL = exp((-deltaGpo_ENOL) / (R * T)) * P_PEP / P_2PG
  deltaH_PK = Navg_PYR + Navg_ATP - Navg_PEP - Navg_ADP + NH_UPYR + NH_ATP4 - NH_UPEP - NH_ADP3
  deltaGpo_PK = deltaGpof_UPYR + deltaGpof_ATP4 - deltaGpof_H - deltaGpof_UPEP - deltaGpof_ADP3
  Kapp_PK = exp((-deltaGpo_PK) / (R * T)) * P_PYR * P_ATP * 10^(-pH_cy) / (P_PEP * P_ADP)
  deltaH_LDH = Navg_LAC - Navg_PYR + NH_ULAC + NH_NAD - NH_UPYR - NH_NADH
  deltaGpo_LDH = deltaGpof_ULAC + deltaGpof_NAD - deltaGpof_UPYR - deltaGpof_NADH - deltaGpof_H
  Kapp_LDH = exp((-deltaGpo_LDH) / (R * T)) * P_LAC * 10^(-pH_cy) / P_PYR
  deltaH_ATPase = Navg_ADP + Navg_Pi - Navg_ATP + NH_ADP3 + NH_HPi2 - NH_ATP4 - NH_H2O
  deltaGpo_ATPase = deltaGpof_ADP3 + deltaGpof_HPi2 + deltaGpof_H - deltaGpof_H2O - deltaGpof_ATP4
  Kapp_ATPase = exp((-deltaGpo_ATPase) / (R * T)) * P_ADP * P_Pi / (P_ATP * 10^(-pH_cy))